Cyclosporine
Bos taurus, Comparative Toxicogenomics Database, MeSH D016572

Cyclosporine results in decreased activity of protein:
- ACO2, SOD2 (PMID 20106845)

Cyclosporine results in increased activity of protein:
- S100B (PMID 10463953)

Interactions in context:
- 1,2-Dihydroxybenzene-3,5-Disulfonic Acid Disodium Salt inhibits the reaction [Cyclosporine results in decreased activity of ACO2 protein] (PMID 20106845)
- Cyclosporine promotes the reaction [S100B protein results in increased activity of RELA protein] (PMID 10463953)
- 1,2-Dihydroxybenzene-3,5-Disulfonic Acid Disodium Salt inhibits the reaction [Cyclosporine results in decreased activity of SOD2 protein] (PMID 20106845)
- 2-amino-4-picoline inhibits the reaction [Cyclosporine results in decreased activity of SOD2 protein] (PMID 20106845)
- Uric Acid inhibits the reaction [Cyclosporine results in decreased activity of SOD2 protein] (PMID 20106845)

Effects on cell and tissue processes:
- Carbonyl Cyanide p-Trifluoromethoxyphenylhydrazone inhibits the reaction [Cyclosporine results in decreased cellular respiration], in Aorta, Endothelial Cells, Cells, Cultured (PMID 20106845)
- Cyclosporine results in decreased cellular respiration, in Aorta, Endothelial Cells, Cells, Cultured (PMID 20106845)
- Carbonyl Cyanide p-Trifluoromethoxyphenylhydrazone inhibits the reaction [Cyclosporine affects regulation of mitochondrial membrane potential], in Aorta, Endothelial Cells, Cells, Cultured (PMID 20106845)
- Cyclosporine affects regulation of mitochondrial membrane potential, in Aorta, Endothelial Cells, Cells, Cultured (PMID 20106845)
- 1,2-Dihydroxybenzene-3,5-Disulfonic Acid Disodium Salt inhibits the reaction [Cyclosporine results in increased superoxide anion generation], in Aorta, Endothelial Cells, Cells, Cultured (PMID 20106845)
- Acetylcysteine inhibits the reaction [Cyclosporine results in increased superoxide anion generation], in Aorta, Endothelial Cells, Cells, Cultured, Mitochondria (PMID 20106845)
- Carbonyl Cyanide p-Trifluoromethoxyphenylhydrazone inhibits the reaction [Cyclosporine results in increased superoxide anion generation], in Aorta, Endothelial Cells, Cells, Cultured, Mitochondria (PMID 20106845)
- Cyclosporine promotes the reaction [Antimycin A results in increased superoxide anion generation], in Aorta, Endothelial Cells, Cells, Cultured (PMID 20106845)
- Cyclosporine promotes the reaction [Rotenone results in increased superoxide anion generation], in Aorta, Endothelial Cells, Cells, Cultured (PMID 20106845)
- Cyclosporine results in increased superoxide anion generation, in Aorta, Endothelial Cells, Cells, Cultured, Mitochondria (PMID 20106845)
